MICU3 promotes mitochondrial calcium uptake by MCU in the central nervous system (Human).
GO-CAM causal activity model. Organism: Homo sapiens.

Activities in causal order:
1. protein-macromolecule adaptor activity, enabled by SMDT1 [direct assay: PMID 32494073]
   input: MICU1 [PMID 32494073]; MCU [PMID 32494073]
   occurs in: mitochondrial inner membrane [PMID 24231807, PMID 27099988]
   part of: calcium import into the mitochondrion [PMID 22925203, PMID 27099988, PMID 27642048]
   directly positively regulates (+) step 2 (MICU1 calcium ion sensor activity) [direct assay: PMID 32494073]

2. calcium ion sensor activity, enabled by MICU1 [direct assay: PMID 32494073]
   input: calcium(2+) (located in mitochondrial intermembrane space) [PMID 32494073]
   occurs in: mitochondrial inner membrane [PMID 32494073]
   part of: cellular response to calcium ion (part of calcium import into the mitochondrion) [PMID 32494073]
   directly positively regulates (+) step 4 (MCU calcium channel activity) [direct assay: PMID 32494073]; step 3 (MICU3 calcium ion sensor activity) [direct assay: PMID 32494073]

3. calcium ion sensor activity, enabled by MICU3 [direct assay: PMID 29725115, PMID 30699349]
   occurs in: mitochondrial inner membrane (part of neuron) [GO_REF:0000024]
   part of: cellular response to calcium ion (part of calcium import into the mitochondrion) [PMID 29725115]
   directly positively regulates (+) step 4 (MCU calcium channel activity) [direct assay: PMID 32494073]

4. calcium channel activity, enabled by MCU [direct assay, mutant phenotype: PMID 21685888, PMID 23755363, PMID 24560927]
   calcium(2+) (located in mitochondrial intermembrane space) => calcium(2+) (located in mitochondrial matrix) [PMID 21685888, PMID 23755363, PMID 24560927]
   occurs in: mitochondrial inner membrane [PMID 21685886, PMID 21685888, PMID 23755363]
   part of: calcium import into the mitochondrion [PMID 22925203, PMID 23755363]

Gene products: MCU, MICU1, MICU3, SMDT1